Candidate Homo sapiens genes, from OCR of the figure and alias matching: PLCG1, JAK2, STAT3

Caption: Schematic overview of the E2-mediated modulation of Gαi,o-coupled (μ-opioid and GABAB) receptors via a membrane-associated receptor (mER) in hypothalamic POMC neurons. E2 binds to a mER that is Gαq –coupled to activate phospholipase C and catalyzes the hydrolysis of membrane-bound phosphatidylinositol 4,5-biphosphate (PIP2) to inositol 1,4,5 triphosphate (IP3) and diacylglycerol (DAG). Calcium is released from intracellular stores (endoplasmic reticulum) by IP3, and DAG activates protein kinase C (PKC). Through phosphorylation, adenylyl cyclase (AC) activity is upregulated by PKC. The generation of cAMP activates PKA, which can uncouple μ-opioid (μ) and GABAB receptors from their signaling pathway through phosphorylation of a downstream effector molecule (e.g., G protein-coupled, inwardly rectifying K+, GIRK, channels). PKA can also potentially phosphorylate other channels (e.g., TRPC channels) to alter their function (not shown). In addition, the membrane-initiated E2 signaling through PKA can phosphorylate cAMP-responsive element binding protein (pCREB), which can alter gene transcription through its interaction with the cAMP responsive element (CRE). Therefore, the rapid membrane-initiated signaling can alter gene expression in an estrogen-response element-independent fashion. Leptin binds to its receptor (LRb) to activate Jak2, which phosphorylates IRS proteins and in turn activates PI3 kinase (PI3-K). PI3 kinase subsequently activates PLCγ1 to augment TRPC channel activity. All of these signaling events initiated by E2 and leptin enhance POMC neuronal excitability.
Paper: Membrane-initiated Actions of Estradiol that Regulate Reproduction, Energy Balance and Body Temperature. Martin J. Kelly, et al. Front Neuroendocrinol. ;33(4):376-387. PMC3618441, F1
Pathway figure: Membrane-initiated Actions of Estradiol that Regulate Reproduction, Energy Balance and Body Temperature
